Pathway figure: Proposed model depicting the possible mechanism underlying hydrogen/GSDMD- mediated cell pyroptosis in endometrial cancer
Paper: Hydrogen inhibits endometrial cancer growth via a ROS/NLRP3/caspase-1/GSDMD-mediated pyroptotic pathway. Ye Yang, et al. BMC Cancer. 2020;20:28. PMC6954594, Fig. 1
Possible Homo sapiens genes, matched automatically to the figure's text: NLRP3, PYCARD, IL1B

Caption: A proposed model depicting the possible mechanism underlying hydrogen/GSDMD- mediated cell pyroptosis in endometrial cancer. Hydrogen triggers the activation of ROS/NLPR3 signaling, which enables caspase-1 activation. GSDMD is cleaved off the suppressor C-terminal domain of the protein and liberates the pore-forming N-terminal domain of GSDMD, which then self-assembles to form pores in the plasma membrane that we call “hydrogen channels.” This then regulates the precursor of the proinflammatory cytokine IL-1β into its active form, mature IL-1β. These inflammatory genes constitute an inflammatory microenvironment in which to modulate cellular pyroptosis
